Biosynthesis of micropeptin K139 in Microcystis aeruginosa K-139

Organism: Microcystis aeruginosa K-139 (NCBI taxon 600778)
Biosynthetic class: NRPS, Type I
Locus: AB481215.1
Annotation: completeness unknown, quality questionable.

Compounds
micropeptin K139: C47H74N10O13, 986.5437 Da; SMILES CCCCCC(=O)N[C@@H](CC(=O)O)C(=O)N[C@@H]1[C@H](OC(=O)[C@@H](NC(=O)[C@@H](N(C(=O)[C@@H](N2C(CCC(C2=O)NC(=O)[C@@H](NC1=O)CCCN=C(N)N)O)[C@H](C)CC)C)CC3=CC=C(C=C3)O)[C@@H](C)CC)C; database ids pubchem:101096212

Genes, in cluster order
mcnF (BAH22761.1; 689 aa, - strand): putative ABC transporter. predicted role: transport
mcnA (BAH22762.1; 1112 aa, + strand): nonribosomal peptide synthetase. predicted role: biosynthetic; domain order Condensation_LCL - AMP-binding - PCP
mcnB (BAH22763.1; 1105 aa, + strand): nonribosomal peptide synthetase. predicted role: biosynthetic; domain order NRPS-COM_Nterm - Condensation_DCL - AMP-binding - PCP
mcnC (BAH22764.1; 4732 aa, + strand): nonribosomal peptide synthetase. predicted role: biosynthetic; domain order Condensation_LCL - AMP-binding - PCP - Condensation_LCL - AMP-binding - PCP - Condensation_LCL - AMP-binding - PCP - Condensation_LCL - AMP-binding - nMT - PCP
mcnE (BAH22765.1; 1386 aa, + strand): nonribosomal peptide synthetase. predicted role: biosynthetic; domain order Condensation_LCL - AMP-binding - PCP - Thioesterase
BAH22766.1 (177 aa, + strand): hypothetical protein
BAH22767.1 (262 aa, + strand): putative methyltransferase. predicted role: biosynthetic, additional; domain order oMT
BAH22768.1 (244 aa, + strand): putative acyl-carrier protein reductase. predicted role: biosynthetic, additional

Assembly line
Modules named Unk have no recorded position, so they may be out of order or listed twice.
Module Unk01 on mcnA (NRPS type1): adenylation selecting aspartic acid [Structure-based inference; Sequence-based prediction]
Module Unk02 on mcnB (NRPS type1): adenylation selecting threonine [ATP-PPi exchange assay; Structure-based inference; Sequence-based prediction]
Module Unk03 on mcnC (NRPS type1): adenylation selecting arginine [Structure-based inference; Sequence-based prediction]
Module Unk04 on mcnC (NRPS type1): adenylation selecting 3-amino-6-hydroxy-2-piperidone [Structure-based inference; Sequence-based prediction]
Module Unk05 on mcnC (NRPS type1): adenylation selecting isoleucine [Structure-based inference; Sequence-based prediction]
Module Unk06 on mcnC (NRPS type1): adenylation selecting tyrosine [Structure-based inference; Sequence-based prediction]
Module Unk07 on mcnE (NRPS type1): adenylation selecting isoleucine [Structure-based inference; Sequence-based prediction]

References: PMID 21212071